1,2,4,5-tetrachlorobenzene dihydrodiol (cpd22741) in ModelSEED biochemistry

formula C6H4Cl4O2, charge 0, mass 248.0; SMILES O[C@H]1C(Cl)=C(Cl)C=C(Cl)[C@]1(O)Cl; InChIKey YMZGFUXICVDSSV-NTSWFWBYSA-N

Synonyms: (1R,2S)-1,3,4,6-tetrachlorocyclohexa-3,5-diene-1,2-diol; 1,3,4,6-tetrachloro-cis-1,2-dihydroxy-1,2-dihydrocyclohexa-3,5-diene

MetaCyc CPD-10621

Formed in:
- NADH + O2 + H+ + 1,2,4,5-tetrachlorobenzene => NAD + 1,2,4,5-tetrachlorobenzene dihydrodiol (rxn25904)
Consumed in:
- 1,2,4,5-tetrachlorobenzene dihydrodiol <=> H+ + Cl- + 3,4,6-Trichlorocatechol (rxn25905)